LRP5
Organism: Homo sapiens
Identifier: O75197
Protein name: Low-density lipoprotein receptor-related protein 5

Regulation collected from pathway and interaction resources:
1. DKK1 (Dickkopf-related protein 1) inhibits LRP5 [AlzPathway, CancerCellMap, CellCall, CellPhoneDB, CellTalkDB, Cellinker, EMBRACE, Fantom5, HINT, HPRD, NetPath, Ramilowski2015, SPIKE, STRING, Wang, connectomeDB2020, iTALK; PMID 16307379, 18786602, 19101658, 11516963, 11448771, 33961781]
2. SOST (Sclerostin) activates LRP5 [CellCall, CellTalkDB, ELM, EMBRACE, Fantom5, HINT, HPMR, ICELLNET, IntAct, Ramilowski2015, STRING, Wang, connectomeDB2020, iTALK; PMID 15778503, 21944579, 22696217, 15908424, 33961781]
3. WNT3A (Protein Wnt-3a) activates LRP5 [CellCall, CellTalkDB, Reactome, SIGNOR, Sparser; PMID 25425204, 23638027, 15578921, 21078818]
4. WNT1 (Proto-oncogene Wnt-1) activates LRP5 [CellCall, CellTalkDB, Cui2007, EMBRACE, Fantom5, HPRD, NetPath, Ramilowski2015, Reactome, SIGNOR, SPIKE, STRING, Wang, iTALK; PMID 11336703, 15578921, 21078818]
5. WNT8A (Protein Wnt-8a) activates LRP5 [CellCall, CellTalkDB, Cellinker, Reactome, SIGNOR; PMID 32196115, 23209147, 15578921]
6. CSNK1G1 (Casein kinase I isoform gamma-1) activates LRP5 [SignaLink3; PMID 16341016, 23331499]
7. FZD8 (Frizzled-8) activates LRP5 [Cui2007, HPRD, NetPath, SIGNOR, SPIKE, Wang; PMID 11448771, 21078818]
8. GSK3B (Glycogen synthase kinase-3 beta) activates LRP5 [SignaLink3; PMID 16341017, 23331499]
9. WNT10B (Protein Wnt-10b) activates LRP5 [CellCall, Cellinker, SIGNOR; PMID 23209147, 15578921]
10. WNT2 (Protein Wnt-2) activates LRP5 [CellCall, Cellinker, SIGNOR; PMID 23209147, 15578921]
11. WNT2B (Protein Wnt-2b) activates LRP5 [CellCall, Cellinker, SIGNOR; PMID 23209147, 15578921]
12. WNT5A (Protein Wnt-5a) acts on LRP5 [CellCall, CellTalkDB, EMBRACE, Fantom5, Ramilowski2015, STRING, connectomeDB2020, iTALK; PMID 19056682, 16602827]
13. WNT6 (Protein Wnt-6) activates LRP5 [CellCall, Cellinker, SIGNOR; PMID 23209147, 15578921]
14. WNT7B (Protein Wnt-7b) activates LRP5 [CellCall, CellTalkDB, EMBRACE, Fantom5, HPMR, Ramilowski2015, SIGNOR, STRING, Wang, connectomeDB2020, iTALK; PMID 15923619, 15578921]
15. WNT9A (Protein Wnt-9a) activates LRP5 [CellCall, Cellinker, SIGNOR; PMID 23209147, 15578921]
16. WNT9B (Protein Wnt-9b) activates LRP5 [CellCall, Cellinker, SIGNOR; PMID 23209147, 15578921]
17. APOE (Apolipoprotein E) activates LRP5 [CellTalkDB, EMBRACE, Fantom5, HPMR, Ramilowski2015, STRING, Wang, connectomeDB2020, iTALK; PMID 9832610]
18. CDH1 (Cadherin-1) acts on LRP5 [CellTalkDB, Fantom5, STRING, iTALK; PMID 32196115]
19. CRIPTO (Protein Cripto) activates LRP5 [SignaLink3; PMID 23022962]
20. DKK2 (Dickkopf-related protein 2) inhibits LRP5 [CellCall, Wang, connectomeDB2020; PMID 22589387]
21. DKK4 (Dickkopf-related protein 4) inhibits LRP5 [CellCall, CellTalkDB, Cellinker, Wang; PMID 29925589]
22. FZD2 (Frizzled-2) activates LRP5 [SIGNOR, Wang; PMID 25902418]
23. FZD4 (Frizzled-4) activates LRP5 [SIGNOR, Wang; PMID 25902418]
24. FZD5 (Frizzled-5) activates LRP5 [SIGNOR, Wang; PMID 25902418]
25. NDP (Norrin) activates LRP5 [SignaLink3; PMID 24186977]
26. SOSTDC1 (Sclerostin domain-containing protein 1) acts on LRP5 [CellPhoneDB, connectomeDB2020; PMID 20724449]
27. THBS1 (Thrombospondin-1) acts on LRP5 [CellTalkDB, Cellinker, Fantom5, HPRD, Ramilowski2015, iTALK; PMID 7775583]
28. WNT10A (Protein Wnt-10a) activates LRP5 [SIGNOR; PMID 15578921]
29. WNT16 (Protein Wnt-16) acts on LRP5 [CellCall, connectomeDB2020; PMID 26861315]
30. WNT4 (Protein Wnt-4) activates LRP5 [SIGNOR; PMID 15578921]
31. WNT5B (Protein Wnt-5b) activates LRP5 [SIGNOR; PMID 15578921]
32. WNT7A (Protein Wnt-7a) activates LRP5 [SIGNOR; PMID 15578921]
33. WNT8B (Protein Wnt-8b) acts on LRP5 [CellCall, CellTalkDB, Reactome; PMID 32196115]
34. AR (Androgen receptor) regulates transcription of LRP5 [HTRIdb; PMID 20610535]
35. ELK1 (ETS domain-containing protein Elk-1) induces transcription of LRP5 [ExTRI, NTNU.Curated; PMID 18073493]
36. FOXP3 (Forkhead box protein P3) regulates transcription of LRP5 [HTRIdb; PMID 20554955]
37. KLF15 (Krueppel-like factor 15) induces transcription of LRP5 [DoRothEA-A, ExTRI, GEREDB, HTRI, HTRIdb, TRRUST, DoRothEA confidence A; PMID 20141633]
38. MSX2 (Homeobox protein MSX-2) induces transcription of LRP5 [ExTRI, NTNU.Curated; PMID 21514273]
39. RUNX2 (Runt-related transcription factor 2) induces transcription of LRP5 [ExTRI, NTNU.Curated, TRRUST, DoRothEA confidence D; PMID 21542013]
40. SP1 (Transcription factor Sp1) induces transcription of LRP5 [DoRothEA-A, ExTRI, GEREDB, HTRI, HTRIdb, TRRUST, DoRothEA confidence A; PMID 20141633]
41. hsa-miR-23a-3p targets the mRNA of LRP5 [miRTarBase; PMID 26774446]
42. Binding partners, no direction known: CAMK2A [Cui2007, Wang]; FHL2 [Cui2007, Wang]; FRAT1 [ACSN, NetPath; PMID 10428961, 8666229, 15699046]; SMAD9 [HPRD, SPIKE; PMID 15231748]

Intercellular roles and location: adhesion, cell surface, extracellular, intracellular, matrix adhesion, plasma membrane, plasma membrane transmembrane, receptor, transmembrane, transmembrane predicted
SIGNOR pathways: Colorectal Carcinoma; GPCR_CRC; WNT Signaling
NetPath pathways: Wnt
SignaLink pathways: WNT